Reaction: phylloquinone (MNXM1364296) + shikimate (MNXM602) = phylloquinol (MNXM1364297) + 3-dehydroshikimate (MNXM611)
Mass and charge balanced.
Compounds:
- phylloquinone (MNXM1364296; chebi:18067), C31H46O2, charge 0, SMILES CC1=C(C/C=C(\C)CCC[C@H](C)CCC[C@H](C)CCCC(C)C)C(=O)C2=C(C=CC=C2)C1=O
- shikimate (MNXM602; chebi:36208), C7H9O5, charge -1, SMILES O=C([O-])C1=C[C@@H](O)[C@@H](O)[C@H](O)C1
- phylloquinol (MNXM1364297; chebi:28433), C31H48O2, charge 0, SMILES CC1=C(C/C=C(\C)CCC[C@H](C)CCC[C@H](C)CCCC(C)C)C(O)=C2C=CC=CC2=C1O
- 3-dehydroshikimate (MNXM611; chebi:16630), C7H7O5, charge -1, SMILES O=C([O-])C1=CC(=O)[C@@H](O)[C@H](O)C1

The same reaction in each source database:
- ModelSEED: Shikimate + Vitamin K1 = 3-Dehydroshikimate + Phytonadiol

Names: SHIKIMATE-PQQ-RXN.c.metaexp.2-METHYL-3-PHYTYL-14-NAPHTHOQUINONE_CPD-12831; SHIKIMATE-PQQ-RXN.e.metaexp.2-METHYL-3-PHYTYL-14-NAPHTHOQUINONE_CPD-12831; quinate/shikimate dehydrogenase (quinone)
EC numbers: 1.1.5.8 (quinate/shikimate dehydrogenase (quinone))
Source identifiers: ModelSEED rxn37547, ModelSEED rxn37554
MetaNetX MNXR182390
